Phosphatidylglycerol biosynthesis in Bos taurus (Bovine)

Class: Phospholipid metabolism

Sub-pathway: phosphatidylglycerol from CDP-diacylglycerol
Step 1 of 2: CDP-diacylglycerol--glycerol-3-phosphate 3-phosphatidyltransferase, mitochondrial, gene PGS1, UniProt Q2KJ28, EC 2.7.8.5
  a CDP-1,2-diacyl-sn-glycerol + sn-glycerol 3-phosphate = a 1,2-diacyl-sn-glycero-3-phospho-(1'-sn-glycero-3'-phosphate) + CMP + H(+) [RHEA:12593]
  Regulation: Activated by calcium and magnesium and inhibited by other bivalent cations.
  Location: Mitochondrion
  Function: Functions in the biosynthesis of the anionic phospholipids phosphatidylglycerol and cardiolipin.
